# aspV

Organism: Escherichia coli K-12 MG1655
Source: RegulonDB 14.5
Location: 236931-237007, forward strand
Promoter sequences: the transcription start is the capital letter

Genes in order:
1. aspV (b0216): tRNA-Asp(GUC)

Transcription units:
- aspV, from promoter aspVp (sigma70), start -18 from aspV, sequence ttcaaaagatgagaaaaaccgttgacgaaggtcgaggcaatccgtaatattcgcctcgttCccaacggaacacaacgcgga; activated by Fis; ends at a mapped terminator. Weak evidence.
